Thiamine diphosphate biosynthesis in Rhodopseudomonas palustris (strain BisA53)

Class: Cofactor biosynthesis

Member: Phosphomethylpyrimidine synthase, gene thiC (RPE_2069), UniProt Q07PX1, EC 4.1.99.17
  5-amino-1-(5-phospho-beta-D-ribosyl)imidazole + S-adenosyl-L-methionine = 4-amino-2-methyl-5-(phosphooxymethyl)pyrimidine + CO + 5'-deoxyadenosine + formate + L-methionine + 3 H(+) [RHEA:24840]
  Cofactors: [4Fe-4S] cluster
  Evidence for the pathway: by sequence model
Member: Thiazole synthase, gene thiG (RPE_2071), UniProt Q07PW9, EC 2.8.1.10
  [ThiS sulfur-carrier protein]-C-terminal-Gly-aminoethanethioate + 2-iminoacetate + 1-deoxy-D-xylulose 5-phosphate = [ThiS sulfur-carrier protein]-C-terminal Gly-Gly + 2-[(2R,5Z)-2-carboxy-4-methylthiazol-5(2H)-ylidene]ethyl phosphate + 2 H2O + H(+) [RHEA:26297]
  Location: Cytoplasm
  Evidence for the pathway: by sequence model
